NET1 (SGD:S000003612)
GO-CAM causal activity model. Organism: Saccharomyces cerevisiae S288C.

Annotated activities:
- NET1 acts in nucleolus organization [mutant phenotype: PMID 10219245]
- NET1 acts in rDNA heterochromatin formation [mutant phenotype: PMID 10219245]
- NET1 acts in positive regulation of protein localization to nucleolus (input CDC14) [mutant phenotype: PMID 10219244]
- NET1 acts in negative regulation of exit from mitosis [genetic interaction: PMID 10219244]
- NET1 has protein phosphatase inhibitor activity; input CDC14 [direct assay: PMID 10219244]
- NET1 has rDNA binding [direct assay: PMID 10219245]
Other statements:
- NET1 (located in nucleolus) [direct assay: PMID 10219244]
- NET1 (part of RENT complex) [direct assay: PMID 10219244]